Organism: Schizosaccharomyces pombe
Source: Gene Ontology annotations (PomBase)

Targets (2):
- inh1 (SPCC70.02c), ATPase inhibitor: target of ATP-dependent peptidase activity, orthology, PMID 12524335
- tim10 (SPAC222.03c), Tim9-Tim10 complex subunit Tim10: target of ATP-dependent peptidase activity, orthology, PMID 26182355

Protein: yme1
Regulator gene: SPCC965.04c, i-AAA protease Yme1
